Organism: Homo sapiens
Source: CORUM
Cell line: HEK293 cells
Purification: coimmunoprecipitation; western blot; comigration in non denaturing gel electrophoresis
Reference: PMID 12586771

Subunits (1):
- DIO1 (iodothyronine deiodinase 1): Type I iodothyronine deiodinase; 2 copies

Complex: DIO1 homodimer
Type I iodothyronine deiodinase (DIO1) is an integral membrane protein catalyzing the monodeiodination of the iodothyronines, regulating the availability of the short-lived T3, the metabolically active thyroid hormone. DIO1 appears as catalytically active monomer as well as homodimer. Type I iodothyronine deiodinase dimer formation was also shown for hybrid complexes consisting of pig D1 and a catalytically inactive ratD1 coexpressed in LLC-PK1 cells.
Functions: plasma membrane; thyroid hormone metabolic process
Drugs: Using enzyme activity experiments in rats, it was shown that propylthiouracil inhibits the activity of the DIO1 homodimer (PMID: 8641212).
